Pathway figure: Efferocytosis in Atherosclerosis.
Paper: The Role of Efferocytosis in Atherosclerosis. Yoko Kojima, et al. Circulation. 2017 Jan 31;135(5):476-489. PMC5302553, F2
Automatic matches of the figure's words to Homo sapiens gene names (unchecked): MERTK, LRP1, APOE, CALR, CD47, ABCA1, GAST, IL10

Caption: Experimental data suggests that pro-phagocytic signals (including calreticulin, Mfg-e8 and Mertk) are reduced in atherosclerosis due to inflammation, post-translational modifications and/or genetic variability. Exacerbating this loss of ‘eat me’ signaling is a concomitant upregulation of the CD47-Sirp-α ‘don’t eat me’ pathway, which furthers decreases the ‘edibility’ of cells within the necrotic core. The end result is that apoptotic cells in the growing plaque becomes poor substrates for phagocytic cells such as macrophages and dendritic cells. Such uncleared cells become secondarily necrotic and release additional proinflammatory stimuli, thus promoting a positive feedback loop.
